References for The L-Lysine Exporter (LysE) Family (TC 2.A.75)

Aleshin, V.V., N.P. Zakataeva, and V.A. Livshits, (1999). A new family of amino-acid-efflux proteins. Trends Biochem. Sci. 24: 133-135.
Bröer, S. and R. Krämer. (1991a). Lysine excretion by Corrynebacterium glutamicum. 1. Identification of a specific secretion carrier system. Eur. J. Biochem. 202: 131-135.
Bröer, S. and R. Krämer. (1991b). Lysine excretion by Corynebacterium glutamicum. 2. Energetics and mechanism of the transport system. Eur. J. Biochem. 202: 137-143.
Cai, T., W. Cai, J. Zhang, H. Zheng, A.M. Tsou, L. Xiao, Z. Zhong, and J. Zhu. (2009). Host legume-exuded antimetabolites optimize the symbiotic rhizosphere. Mol. Microbiol. 73: 507-517.
García-Mesa, Y., J. Feito, P. Cuendias, J. García-Piqueras, A. Germanà, O. García-Suárez, B. Martín-Biedma, and J.A. Vega. (2022). The acquisition of mechanoreceptive competence by human digital Merkel cells and sensory corpuscles during development: An immunohistochemical study of PIEZO2. Ann Anat 243: 151953. [Epub: Ahead of Print]
Lubitz, D., J.M. Jorge, F. Pérez-García, H. Taniguchi, and V.F. Wendisch. (2016). Roles of export genes cgmA and lysE for the production of L-arginine and L-citrulline by Corynebacterium glutamicum. Appl. Microbiol. Biotechnol. 100: 8465-8474.
Marbaniang, C.N. and J. Gowrishankar. (2012). Transcriptional cross-regulation between Gram-negative and gram-positive bacteria, demonstrated using ArgP-argO of Escherichia coli and LysG-lysE of Corynebacterium glutamicum. J. Bacteriol. 194: 5657-5666.
Nandineni, M.R. and J. Gowrishankar. (2004). Evidence for an arginine exporter encoded by yggA (argO) that is regulated by the LysR-type transcriptional regulator ArgP in Escherichia coli. J. Bacteriol. 186: 3539-3546.
Pathania, A. and A.A. Sardesai. (2015). Distinct Paths for Basic Amino Acid Export in Escherichia coli: YbjE (LysO) Mediates Export of l-Lysine. J. Bacteriol. 197: 2036-2047.
Pathania, A., A.K. Gupta, S. Dubey, B. Gopal, and A.A. Sardesai. (2016). The Topology of the l-Arginine Exporter ArgO Conforms to an Nin-Cout Configuration in Escherichia coli: Requirement for the Cytoplasmic N-Terminal Domain, Functional Helical Interactions, and an Aspartate Pair for ArgO Function. J. Bacteriol. 198: 3186-3199.
Stäbler, N., T. Oikawa, M. Bott, and L. Eggeling. (2011). Corynebacterium glutamicum as a host for synthesis and export of D-Amino Acids. J. Bacteriol. 193: 1702-1709.
Vrljic, M., H. Sahm, and L. Eggeling. (1996). A new type of transporter with a new type of cellular function: L-lysine export from Corynebacterium glutamicum. Mol. Microbiol. 22: 815-826.
Vrljic, M., J. Garg, A. Bellmann, S. Wachi, R. Freudl, M.J. Malecki, H. Sahm, V.J. Kozina, L. Eggeling, and M.H. Saier, Jr. (1999). The LysE superfamily: topology of the lysine exporter LysE of Corynebacterium glutamicum, a paradigm for a novel superfamily of transmembrane solute translocators. J. Mol. Microbiol. Biotechnol. 1: 327-336.